Gm3934
Organism: Mus musculus

Receptors in cell-cell communication lists:
1. Egfr (Epidermal growth factor receptor): listed by LIANA mouse consensus
2. Traf2 (TNF receptor-associated factor 2): listed by LIANA mouse consensus